Reaction: H(+) (MNXM1) + Triacetate (MNXM737029) = triacetate lactone (MNXM3376) + H2O (WATER)
Mass and charge balanced.
Compounds:
- H(+) (MNXM1; mnx:PROTON), H, charge 1, SMILES [H+]
- Triacetate (MNXM737029; seedM:cpd01213), C6H7O4, charge -1, SMILES CC(O)=CC(=O)CC(=O)[O-]
- triacetate lactone (MNXM3376; chebi:16458), C6H6O3, charge 0, SMILES CC1=CC(O)=CC(=O)O1
- H2O (WATER; mnx:WATER), H2O, charge 0, SMILES [H]O[H]

The same reaction in each source database:
- ModelSEED: H2O + Triacetate lactone = H+ + Triacetate

Names: Triacetolactone lactonohydrolase; R03702; TAL hydrolase; triacetate lactone hydrolase; triacetate-lactonase; triacetic acid lactone hydrolase; triacetic lactone hydrolase; triacetolactone lactonohydrolase
EC numbers: 3.1.1.38 (triacetate-lactonase)
Source identifiers: ModelSEED rxn02630
MetaNetX MNXR148305
